MNXR168725: reaction in the MetaNetX namespace

Reaction: N-(9Z-octadecenoyl)-sphing-4-enine-1-phosphate (MNXM158321) [side 1] = N-(9Z-octadecenoyl)-sphing-4-enine-1-phosphate (MNXM158321) [side 2]
Mass and charge balanced. Transport between compartments.
Compounds:
- N-(9Z-octadecenoyl)-sphing-4-enine-1-phosphate (MNXM158321; chebi:85378), C36H68NO6P, charge -2, SMILES CCCCCCCC/C=C\CCCCCCCC(=O)N[C@@H](COP(=O)([O-])[O-])[C@H](O)/C=C/CCCCCCCCCCCCC

The same reaction in each source database:
- Rhea 45688: N-(9Z-octadecenoyl)-sphing-4-enine-1-phosphate(in) = N-(9Z-octadecenoyl)-sphing-4-enine-1-phosphate(out)
